A compound

## Properties
* Formula: C9H17N5O2R2

## Reactions
* S-Adenosyl-L-methionine + Protein N(omega)-methyl-L-arginine <=> S-Adenosyl-L-homocysteine + this compound (R11217, EC 2.1.1.319)
* 2 S-Adenosyl-L-methionine + Protein-L-arginine <=> 2 S-Adenosyl-L-homocysteine + this compound (R11219, EC 2.1.1.319)

Name of this compound: Protein N(omega),N(omega)-dimethyl-L-arginine
KEGG compound C21188
Also called: Protein asymmetric dimethylarginine

## Comment
* Generic compound in reaction hierarchy

## Cross-references
* PubChem: 315431311
